Reaction: sinalbin + H2O = D-glucose + (E)-2-(4-hydroxyphenyl)-N-(sulfonatooxy)ethenimidothioate
Mass and charge balanced.

The same reaction in each source database:
- MetaCyc: sinalbin + H2O => (E)-2-(4-hydroxyphenyl)-N-(sulfonatooxy)ethenimidothioate + D-glucopyranose

Names: thioglucosidase
EC numbers: 3.2.1.147 (thioglucosidase)
Source identifiers: MetaCyc RXN-18763
MetaNetX MNXR198447
